# Hydroxylysine kinase (gene AGPHD1, UniProt A2RU49, HMDBP11604, locus 15q25.1); also called 5-hydroxy-L-lysine kinase, Aminoglycoside phosphotransferase domain-containing protein 1

Organism: Homo sapiens
EC: 2.7.1.81
Specific function: Catalyzes the GTP-dependent phosphorylation of 5-hydroxy-L-lysine.

## Associated metabolites
Guanosine triphosphate; 5-Hydroxylysine; Guanosine diphosphate; 5-phosphonooxy-L-lysine

## Gene Ontology
Cellular component: cytoplasm
Molecular function: hydroxylysine kinase activity